Curated chemical-gene interactions, Comparative Toxicogenomics Database
Organism: Bos taurus

Interactions in context:
- Selenium deficiency promotes the reaction [TNF protein results in increased abundance of the compound] (PMID 11165876)
- TNF protein results in increased abundance of the compound (PMID 11165876)

Compound: Thromboxane A2 (MeSH D013928)
